ETV1
Organism: Homo sapiens
Source: CancerGeneCensus, translocation partner

Members (3):
1. ACSL3, HMGN2P46, HNRNPA2B1